# NAC
KEGG compound C11486

[Properties]
  Formula: C17H18N2O2
  Exact mass: 282.1368
  Mol weight: 282.337

[Cross-references]
  PubChem: 13656
  ChEBI: 7421
  NIKKAJI: J380.212D
